# FAS/FASL signaling pathway
Organism: Homo sapiens
Source: CPAD, pathway

Members (3):
1. ADAM10, IFNA13, TGFA